Ortholog: gamma-polyglutamate synthase
KEGG ortholog K01932
Symbol: capB, pgsB
EC: 6.3.2.-

Modules:
* Bacillus anthracis pathogenicity signature, polyglutamic acid capsule biosynthesis (M00860)

Functional classification:
* KEGG Orthology (KO) > Not Included in Pathway or Brite > Unclassified: metabolism > Enzymes with EC numbers

Genes in model organisms:
* Bacillus subtilis subsp. subtilis 168: pgsB

References:
* Urushibata Y et al. Characterization of the Bacillus subtilis ywsC gene, involved in gamma-polyglutamic acid production. J Bacteriol 184:337-43 (2002) doi:10.1128/JB.184.2.337-343.2002
